Complementary pathways in DNA double strand (ds) break repair and PARP inhibitor response
53BP1 as a Potential Predictor of Response in PARP Inhibitor-Treated Homologous Recombination-Deficient Ovarian Cancer. Rachel M. Hurley, et al. Gynecol Oncol. ;153(1):127-134. PMC6430710, F5

In the setting of a DNA ds break, HR preferentially restores DNA integrity in an error-free fashion (left column). In the setting of HR-deficiency, however, the error-prone NHEJ pathway and the less error-prone alternative NHEJ (alt-NHEJ) pathways (middle and right columns, respectively) play a larger role in DNA ds break repair. PARP inhibitors inhibit alt-NHEJ and simultaneously facilitate NHEJ, leading to increased chromosomal rearrangements, genetic instability, and cell death. In the setting of 53BP1 downregulation, an inhibitory influence on HR is removed [] and HR is restored. In the setting of NHEJ protein down-regulation, other DNA repair pathways with higher fidelity repair also appear to be utilized [, ], although the mechanistic details are incompletely understood.

Automatic matches of the figure's words to Homo sapiens gene names (unchecked): BRCA2, BRCA1, POLE, RAD51, PARP1
Automatic matches of the figure's words to Mus musculus gene names (unchecked): Brca2, Brca1, Pole, Arp, Rad51, fa, Parp1
